An enzyme

Reaction
* (R)-3-hydroxybutanoate + NAD+ = acetoacetate + NADH + H+

Reactions in KEGG
* (R)-3-Hydroxybutanoate + NAD+ <=> Acetoacetate + NADH + H+ (R01361)

Substrates
* (R)-3-hydroxybutanoate; NAD+

Products
* acetoacetate; NADH; H+

Pathways
* Butanoate metabolism (map00650)
* Metabolic pathways (map01100)

Name of this enzyme: 3-hydroxybutyrate dehydrogenase
EC 1.1.1.30
Class: Oxidoreductases > Acting on the CH-OH group of donors > With NAD+ or NADP+ as acceptor
Systematic name: (R)-3-hydroxybutanoate:NAD+ oxidoreductase
Also called: NAD-beta-hydroxybutyrate dehydrogenase; hydroxybutyrate oxidoreductase; beta-hydroxybutyrate dehydrogenase; D-beta-hydroxybutyrate dehydrogenase; D-3-hydroxybutyrate dehydrogenase; D-(-)-3-hydroxybutyrate dehydrogenase; beta-hydroxybutyric acid dehydrogenase; 3-D-hydroxybutyrate dehydrogenase; beta-hydroxybutyric dehydrogenase

Comment
* Also oxidizes other 3-hydroxymonocarboxylic acids.

Orthologs
* 3-hydroxybutyrate dehydrogenase (BDH1, bdhA, K00019): human BDH2, BDH1

History
* EC 1.1.1.30 created 1961

References
* Bergmeyer HU et al. Purification and properties of crystalline 3-hydroxybutyrate dehydrogenase from Rhodopseudomonas spheroides. Biochem J 102:423-31 (1967) PMID:4291491
* Delafield FP et al. beta-Hydroxybutyric dehydrogenase and dimer hydrolase of Pseudomonas lemoignei. J Biol Chem 240:4023-8 (1965) PMID:4954074
* LEHNINGER AL et al. D-beta-Hydroxybutyric dehydrogenase of muitochondria. J Biol Chem 235:2450-5 (1960) PMID:14415394
